# HDG3, homeobox-leucine zipper protein HDG3 (Arabidopsis thaliana)

Lipid-related gene in the LIPID MAPS Proteome Database (LMP010478). Gene ID 817798. UniProt Q9ZV65.

Synonyms: homeodomain GLABROUS 3; T32F6.11; T32F6_11
Alternate names: homeobox-leucine zipper protein HDG3
Summary: Encodes a homeobox-leucine zipper family protein belonging to the HD-ZIP IV family. Together with ATML1 and PDF2, it is involved in cotyledon development.
Function: Probable transcription factor. {ECO:0000250}.
Similarity: Belongs to the HD-ZIP homeobox family. Class IV subfamily. {ECO:0000305}.
Similarity: Contains 1 homeobox DNA-binding domain. {ECO:0000255 PROSITE-ProRule:PRU00108}.
Similarity: Contains 1 START domain. {ECO:0000255 PROSITE- ProRule:PRU00197}.
Subcellular Location: Nucleus {ECO:0000255 PROSITE- ProRule:PRU00108, ECO:0000269 Ref.1}.
Tissue Specificity: Expressed in siliques. {ECO:0000269 PubMed:16778018, ECO:0000269 Ref.1}.
GO function: lipid binding (IEA); sequence-specific DNA binding (IEA); sequence-specific DNA binding transcription factor activity (ISS)
GO process: cotyledon development (IGI); transcription, DNA-templated (IEA)
GO component: nucleus (IEA)
Domains: Homeobox domain; Homeobox, conserved site; Homeodomain-like; START-like domain; START_lipid-bd_dom